One subsystem of OptFlux repository model iSR432, a genome-scale metabolic model of an organism that the file does not name: 5 reactions.

- ATP C10H12N5O13P3 [cytosol] + Calcium [extraorganism] + H2O [cytosol] → ADP C10H12N5O10P2 [cytosol] + Calcium [cytosol] + H+ [cytosol] + Phosphate [cytosol]. calciumtransportviaABCsystem (EC 3.6.3, 3.6.3.8), no gene assigned.
- ATP C10H12N5O13P3 [cytosol] + Copper [cytosol] + H2O [cytosol] → ADP C10H12N5O10P2 [cytosol] + Copper [extraorganism] + H+ [cytosol] + Phosphate [cytosol]. CopperexportviaATPase (EC 3.6.3.4), no gene assigned.
- Magnesium [cytosol] ⇌ Magnesium [extraorganism]. magnesiumtransportin/outviapermease(noH+), no gene assigned.
- Hydrogen sulfide [extraorganism] ⇌ Hydrogen sulfide [cytosol]. h2stransport(diffusion), no gene assigned.
- ATP C10H12N5O13P3 [cytosol] + Iron (Fe3+) [extraorganism] + H2O [cytosol] → ADP C10H12N5O10P2 [cytosol] + Iron (Fe3+) [cytosol] + H+ [cytosol] + Phosphate [cytosol]. iron(III)transportviaABCsystem (EC 3.6.3.30), no gene assigned.

Subsystem: Transport